adamantanone degradation (MetaCyc pathway; reactions matched in BKMS-react)

-  (EC 1.14.15); camphor 5-monooxygenase (EC 1.14.15.1): 2-adamantanone + O2 + reduced putidaredoxin = 5-hydroxy-2-adamantanone + oxidized putidaredoxin + H2O
   note: natural substrates, generic
   ids: MetaCyc R421-RXN; BRENDA BS407835
- 2,5-diketocamphane 1,2-monooxygenase (EC 1.14.14.108): 5-hydroxyadamantan-2-one + dioxygen + FMNH2 = 1-hydroxy-4-oxahomoadamantan-5-one + H2O + FMN + H+
   note: natural substrates
   ids: MetaCyc R422-RXN
- 2,5-diketocamphane 1,2-monooxygenase (EC 1.14.14.108): adamantanone + dioxygen + FMNH2 = 4-oxahomoadamantan-5-one + H2O + FMN + H+
   note: natural substrates
   ids: MetaCyc R423-RXN
-  (EC 1.14.15): 4-oxahomoadamantan-5-one + dioxygen + reduced putidaredoxin [iron-sulfur] cluster + H+ = 1-hydroxy-4-oxahomoadamantan-5-one + oxidized putidaredoxin [iron-sulfur] cluster + H2O
   note: natural substrates, generic
   ids: MetaCyc R424-RXN
Gene names in square brackets are Swiss-Prot proteins with that EC number.